TreR regulon
Tolumonas auensis DSM 9187, RegPrecise 3

Biological process: Trehalose utilization
Effector: Trehalose-6-phosphate
Regulator family: LacI
Regulator locus tag: Tola_0166
Regulog: TreR - Psychromonadaceae/Aeromonadales
Regulator type: Transcription factor
Regulation mode: repressor
Size: 2 genes in 1 operons
Method: comparative genomics reconstruction; positions are relative to the first gene's start codon

Regulated operons:
- treB-treC. Sites: AATTGGGAACGTTCCCTTTT at -121 (score 6.8); AACTGGGAACGTTACCAACT at -75 (score 5.5). Genes: treB (Tola_0165): PTS system, trehalose-specific IIB component (EC 2.7.1.69) / PTS system, trehalose-specific IIC component (EC 2.7.1.69); treC (Tola_0164): Trehalose-6-phosphate hydrolase (EC 3.2.1.93).
